SynGO synapse annotation of CHRNA7
GO-CAM causal activity model. Organism: Macaca mulatta.
Rationale: Literal: "In dendritic spines, the postsynaptic density of glutamatergic-like, excitatory synapses was distinctly reactive (Fig. 2 A-C). Perisynaptic α7-nAChRs (i.e., localized within a 50-nm halo around the synaptic disk) were found flanking glutamatergic and nonglutamatergic synapses" Note: antibodies and labeled akphaBtx were used for detection.. Experimental description: "This study used a total of 16 rhesus macaques (Macaca mulatta):"
Gene products: CHRNA7

Annotated activities:
1. activity of CHRNA7 [PMID 23818597]
   occurs in: postsynaptic density membrane (part of glutamatergic synapse (part of neocortex)) [PMID 23818597]